Compound: Nebramycin factor 4
KEGG compound C18000
Also called: 6''-O-Carbamoylkanamycin B

Properties:
- Formula: C19H38N6O11
- Exact mass: 526.2599
- Mol weight: 526.54

Reactions:
- Kanamycin B + Carbamoyl phosphate + ATP + H2O <=> Nebramycin factor 4 + AMP + Diphosphate + Orthophosphate (R11279, EC 6.1.2.2)

Pathways:
- Neomycin, kanamycin and gentamicin biosynthesis (map00524)
- Biosynthesis of secondary metabolites (map01110)

Cross-references:
- CAS: 51736-76-6
- PubChem: 96024220
- ChEBI: 177756
- J-GLOBAL: J87.118D
